Target: TRIM63
Organism: Homo sapiens
Identifier: Q969Q1
Protein name: E3 ubiquitin-protein ligase TRIM63

Regulation collected from pathway and interaction resources:
- TTN (Titin) acts on TRIM63 [BioGRID, HINT, HPRD, Lit-BM-17, PhosphoPoint, SPIKE; PMID 17215480, 24850911, 11243782, 11927605, 12414993, 15967462, 18157088, 31628103, 34702928, 23414517]
- UBE2N (Ubiquitin-conjugating enzyme E2 N) activates TRIM63 [HINT, SIGNOR; PMID 17426036, 23695783, 19240029]
- BIRC6+RPS27A complex activates TRIM63 [SIGNOR; PMID 34199813]
- BIRC6+UBA52 complex activates TRIM63 [SIGNOR; PMID 34199813]
- BIRC6+UBB complex activates TRIM63 [SIGNOR; PMID 34199813]
- BIRC6+UBC complex activates TRIM63 [SIGNOR; PMID 34199813]
- FOXO1 (Forkhead box protein O1) activates TRIM63 [SPIKE; PMID 18612045]
- RPS27A+UBE2A complex activates TRIM63 [SIGNOR; PMID 34199813]
- RPS27A+UBE2B complex activates TRIM63 [SIGNOR; PMID 34199813]
- RPS27A+UBE2C complex activates TRIM63 [SIGNOR; PMID 34199813]
- RPS27A+UBE2D1 complex activates TRIM63 [SIGNOR; PMID 34199813]
- RPS27A+UBE2D2 complex activates TRIM63 [SIGNOR; PMID 34199813]
- RPS27A+UBE2D3 complex activates TRIM63 [SIGNOR; PMID 34199813]
- RPS27A+UBE2D4 complex activates TRIM63 [SIGNOR; PMID 34199813]
- RPS27A+UBE2E1 complex activates TRIM63 [SIGNOR; PMID 34199813]
- RPS27A+UBE2E2 complex activates TRIM63 [SIGNOR; PMID 34199813]
- RPS27A+UBE2E3 complex activates TRIM63 [SIGNOR; PMID 34199813]
- RPS27A+UBE2G1 complex activates TRIM63 [SIGNOR; PMID 34199813]
- RPS27A+UBE2G2 complex activates TRIM63 [SIGNOR; PMID 34199813]
- RPS27A+UBE2H complex activates TRIM63 [SIGNOR; PMID 34199813]
- RPS27A+UBE2I complex activates TRIM63 [SIGNOR; PMID 34199813]
- RPS27A+UBE2J1 complex activates TRIM63 [SIGNOR; PMID 34199813]
- RPS27A+UBE2J2 complex activates TRIM63 [SIGNOR; PMID 34199813]
- RPS27A+UBE2K complex activates TRIM63 [SIGNOR; PMID 34199813]
- RPS27A+UBE2L3 complex activates TRIM63 [SIGNOR; PMID 34199813]
- RPS27A+UBE2L5 complex activates TRIM63 [SIGNOR; PMID 34199813]
- RPS27A+UBE2L6 complex activates TRIM63 [SIGNOR; PMID 34199813]
- RPS27A+UBE2M complex activates TRIM63 [SIGNOR; PMID 34199813]
- RPS27A+UBE2N complex activates TRIM63 [SIGNOR; PMID 34199813]
- RPS27A+UBE2NL complex activates TRIM63 [SIGNOR; PMID 34199813]
- RPS27A+UBE2Q1 complex activates TRIM63 [SIGNOR; PMID 34199813]
- RPS27A+UBE2Q2 complex activates TRIM63 [SIGNOR; PMID 34199813]
- RPS27A+UBE2R2 complex activates TRIM63 [SIGNOR; PMID 34199813]
- RPS27A+UBE2S complex activates TRIM63 [SIGNOR; PMID 34199813]
- RPS27A+UBE2T complex activates TRIM63 [SIGNOR; PMID 34199813]
- RPS27A+UBE2U complex activates TRIM63 [SIGNOR; PMID 34199813]
- RPS27A+UBE2V1 complex activates TRIM63 [SIGNOR; PMID 34199813]
- RPS27A+UBE2V2 complex activates TRIM63 [SIGNOR; PMID 34199813]
- RPS27A+UBE2W complex activates TRIM63 [SIGNOR; PMID 34199813]
- RPS27A+UBE2Z complex activates TRIM63 [SIGNOR; PMID 34199813]
- UBA52+UBE2A complex activates TRIM63 [SIGNOR; PMID 34199813]
- UBA52+UBE2B complex activates TRIM63 [SIGNOR; PMID 34199813]
- UBA52+UBE2C complex activates TRIM63 [SIGNOR; PMID 34199813]
- UBA52+UBE2D1 complex activates TRIM63 [SIGNOR; PMID 34199813]
- UBA52+UBE2D2 complex activates TRIM63 [SIGNOR; PMID 34199813]
- UBA52+UBE2D3 complex activates TRIM63 [SIGNOR; PMID 34199813]
- UBA52+UBE2D4 complex activates TRIM63 [SIGNOR; PMID 34199813]
- UBA52+UBE2E1 complex activates TRIM63 [SIGNOR; PMID 34199813]
- UBA52+UBE2E2 complex activates TRIM63 [SIGNOR; PMID 34199813]
- UBA52+UBE2E3 complex activates TRIM63 [SIGNOR; PMID 34199813]
- UBA52+UBE2G1 complex activates TRIM63 [SIGNOR; PMID 34199813]
- UBA52+UBE2G2 complex activates TRIM63 [SIGNOR; PMID 34199813]
- UBA52+UBE2H complex activates TRIM63 [SIGNOR; PMID 34199813]
- UBA52+UBE2I complex activates TRIM63 [SIGNOR; PMID 34199813]
- UBA52+UBE2J1 complex activates TRIM63 [SIGNOR; PMID 34199813]
- UBA52+UBE2J2 complex activates TRIM63 [SIGNOR; PMID 34199813]
- UBA52+UBE2K complex activates TRIM63 [SIGNOR; PMID 34199813]
- UBA52+UBE2L3 complex activates TRIM63 [SIGNOR; PMID 34199813]
- UBA52+UBE2L5 complex activates TRIM63 [SIGNOR; PMID 34199813]
- UBA52+UBE2L6 complex activates TRIM63 [SIGNOR; PMID 34199813]
- UBA52+UBE2M complex activates TRIM63 [SIGNOR; PMID 34199813]
- UBA52+UBE2N complex activates TRIM63 [SIGNOR; PMID 34199813]
- UBA52+UBE2NL complex activates TRIM63 [SIGNOR; PMID 34199813]
- UBA52+UBE2Q1 complex activates TRIM63 [SIGNOR; PMID 34199813]
- UBA52+UBE2Q2 complex activates TRIM63 [SIGNOR; PMID 34199813]
- UBA52+UBE2R2 complex activates TRIM63 [SIGNOR; PMID 34199813]
- UBA52+UBE2S complex activates TRIM63 [SIGNOR; PMID 34199813]
- UBA52+UBE2T complex activates TRIM63 [SIGNOR; PMID 34199813]
- UBA52+UBE2U complex activates TRIM63 [SIGNOR; PMID 34199813]
- UBA52+UBE2V1 complex activates TRIM63 [SIGNOR; PMID 34199813]
- UBA52+UBE2V2 complex activates TRIM63 [SIGNOR; PMID 34199813]
- UBA52+UBE2W complex activates TRIM63 [SIGNOR; PMID 34199813]
- UBA52+UBE2Z complex activates TRIM63 [SIGNOR; PMID 34199813]
- UBB+UBE2A complex activates TRIM63 [SIGNOR; PMID 34199813]
- UBB+UBE2B complex activates TRIM63 [SIGNOR; PMID 34199813]
- UBB+UBE2C complex activates TRIM63 [SIGNOR; PMID 34199813]
- UBB+UBE2D1 complex activates TRIM63 [SIGNOR; PMID 34199813]
- UBB+UBE2D2 complex activates TRIM63 [SIGNOR; PMID 34199813]
- UBB+UBE2D3 complex activates TRIM63 [SIGNOR; PMID 34199813]
- UBB+UBE2D4 complex activates TRIM63 [SIGNOR; PMID 34199813]
- UBB+UBE2E1 complex activates TRIM63 [SIGNOR; PMID 34199813]
- UBB+UBE2E2 complex activates TRIM63 [SIGNOR; PMID 34199813]
- UBB+UBE2E3 complex activates TRIM63 [SIGNOR; PMID 34199813]
- UBB+UBE2G1 complex activates TRIM63 [SIGNOR; PMID 34199813]
- UBB+UBE2G2 complex activates TRIM63 [SIGNOR; PMID 34199813]
- UBB+UBE2H complex activates TRIM63 [SIGNOR; PMID 34199813]
- UBB+UBE2I complex activates TRIM63 [SIGNOR; PMID 34199813]
- UBB+UBE2J1 complex activates TRIM63 [SIGNOR; PMID 34199813]
- UBB+UBE2J2 complex activates TRIM63 [SIGNOR; PMID 34199813]
- UBB+UBE2K complex activates TRIM63 [SIGNOR; PMID 34199813]
- UBB+UBE2L3 complex activates TRIM63 [SIGNOR; PMID 34199813]
- UBB+UBE2L5 complex activates TRIM63 [SIGNOR; PMID 34199813]
- UBB+UBE2L6 complex activates TRIM63 [SIGNOR; PMID 34199813]
- UBB+UBE2M complex activates TRIM63 [SIGNOR; PMID 34199813]
- UBB+UBE2N complex activates TRIM63 [SIGNOR; PMID 34199813]
- UBB+UBE2NL complex activates TRIM63 [SIGNOR; PMID 34199813]
- UBB+UBE2Q1 complex activates TRIM63 [SIGNOR; PMID 34199813]
- UBB+UBE2Q2 complex activates TRIM63 [SIGNOR; PMID 34199813]
- UBB+UBE2R2 complex activates TRIM63 [SIGNOR; PMID 34199813]
- UBB+UBE2S complex activates TRIM63 [SIGNOR; PMID 34199813]
- UBB+UBE2T complex activates TRIM63 [SIGNOR; PMID 34199813]
- UBB+UBE2U complex activates TRIM63 [SIGNOR; PMID 34199813]
- UBB+UBE2V1 complex activates TRIM63 [SIGNOR; PMID 34199813]
- UBB+UBE2V2 complex activates TRIM63 [SIGNOR; PMID 34199813]
- UBB+UBE2W complex activates TRIM63 [SIGNOR; PMID 34199813]
- UBB+UBE2Z complex activates TRIM63 [SIGNOR; PMID 34199813]
- UBC+UBE2A complex activates TRIM63 [SIGNOR; PMID 34199813]
- UBC+UBE2B complex activates TRIM63 [SIGNOR; PMID 34199813]
- UBC+UBE2C complex activates TRIM63 [SIGNOR; PMID 34199813]
- UBC+UBE2D1 complex activates TRIM63 [SIGNOR; PMID 34199813]
- UBC+UBE2D2 complex activates TRIM63 [SIGNOR; PMID 34199813]
- UBC+UBE2D3 complex activates TRIM63 [SIGNOR; PMID 34199813]
- UBC+UBE2D4 complex activates TRIM63 [SIGNOR; PMID 34199813]
- UBC+UBE2E1 complex activates TRIM63 [SIGNOR; PMID 34199813]
- UBC+UBE2E2 complex activates TRIM63 [SIGNOR; PMID 34199813]
- UBC+UBE2E3 complex activates TRIM63 [SIGNOR; PMID 34199813]
- UBC+UBE2G1 complex activates TRIM63 [SIGNOR; PMID 34199813]
- UBC+UBE2G2 complex activates TRIM63 [SIGNOR; PMID 34199813]
- UBC+UBE2H complex activates TRIM63 [SIGNOR; PMID 34199813]
- UBC+UBE2I complex activates TRIM63 [SIGNOR; PMID 34199813]
- UBC+UBE2J1 complex activates TRIM63 [SIGNOR; PMID 34199813]
- UBC+UBE2J2 complex activates TRIM63 [SIGNOR; PMID 34199813]
- UBC+UBE2K complex activates TRIM63 [SIGNOR; PMID 34199813]
- UBC+UBE2L3 complex activates TRIM63 [SIGNOR; PMID 34199813]
- UBC+UBE2L5 complex activates TRIM63 [SIGNOR; PMID 34199813]
- UBC+UBE2L6 complex activates TRIM63 [SIGNOR; PMID 34199813]
- UBC+UBE2M complex activates TRIM63 [SIGNOR; PMID 34199813]
- UBC+UBE2N complex activates TRIM63 [SIGNOR; PMID 34199813]
- UBC+UBE2NL complex activates TRIM63 [SIGNOR; PMID 34199813]
- UBC+UBE2Q1 complex activates TRIM63 [SIGNOR; PMID 34199813]
- UBC+UBE2Q2 complex activates TRIM63 [SIGNOR; PMID 34199813]
- UBC+UBE2R2 complex activates TRIM63 [SIGNOR; PMID 34199813]
- UBC+UBE2S complex activates TRIM63 [SIGNOR; PMID 34199813]
- UBC+UBE2T complex activates TRIM63 [SIGNOR; PMID 34199813]
- UBC+UBE2U complex activates TRIM63 [SIGNOR; PMID 34199813]
- UBC+UBE2V1 complex activates TRIM63 [SIGNOR; PMID 34199813]
- UBC+UBE2V2 complex activates TRIM63 [SIGNOR; PMID 34199813]
- UBC+UBE2W complex activates TRIM63 [SIGNOR; PMID 34199813]
- UBC+UBE2Z complex activates TRIM63 [SIGNOR; PMID 34199813]
- FOXO3 (Forkhead box protein O3) induces transcription of TRIM63 [ExTRI, SIGNOR; PMID 21798082, 22531926, 24920680]
- NFKB1 complex induces transcription of TRIM63 [ExTRI, NTNU.Curated; PMID 23251550, 24064732, 24553183]
- NFKB1+NFKB2 complex induces transcription of TRIM63 [ExTRI, NTNU.Curated; PMID 23251550, 24064732, 24553183]
- NFKB1+REL complex induces transcription of TRIM63 [ExTRI, NTNU.Curated; PMID 23251550, 24064732, 24553183]
- NFKB1+RELA complex induces transcription of TRIM63 [ExTRI, NTNU.Curated; PMID 23251550, 24064732, 24553183]
- NFKB1+RELB complex induces transcription of TRIM63 [ExTRI, NTNU.Curated; PMID 23251550, 24064732, 24553183]
- NFKB2 complex induces transcription of TRIM63 [ExTRI, NTNU.Curated; PMID 23251550, 24064732, 24553183]
- NFKB2+REL complex induces transcription of TRIM63 [ExTRI, NTNU.Curated; PMID 23251550, 24064732, 24553183]
- NFKB2+RELA complex induces transcription of TRIM63 [ExTRI, NTNU.Curated; PMID 23251550, 24064732, 24553183]
- NFKB2+RELB complex induces transcription of TRIM63 [ExTRI, NTNU.Curated; PMID 23251550, 24064732, 24553183]
- REL complex induces transcription of TRIM63 [ExTRI, NTNU.Curated; PMID 23251550, 24064732, 24553183]
- RELA complex induces transcription of TRIM63 [ExTRI, NTNU.Curated; PMID 23251550, 24064732, 24553183]
- RELA+RELB complex induces transcription of TRIM63 [ExTRI, NTNU.Curated; PMID 23251550, 24064732, 24553183]
- RELB complex induces transcription of TRIM63 [ExTRI, NTNU.Curated; PMID 23251550, 24064732, 24553183]
- REL+RELA complex induces transcription of TRIM63 [ExTRI, NTNU.Curated; PMID 23251550, 24064732, 24553183]
- REL+RELB complex induces transcription of TRIM63 [ExTRI, NTNU.Curated; PMID 23251550, 24064732, 24553183]
- FOXO1 (Forkhead box protein O1) induces transcription of TRIM63 [ExTRI, NTNU.Curated, SIGNOR, TFe, DoRothEA confidence A; PMID 18612045, 21798082]
- NR3C1 (Glucocorticoid receptor) induces transcription of TRIM63 [ExTRI, GEREDB, NTNU.Curated, SIGNOR; PMID 18612045, 18615595]
- SMAD3 (SMAD family member 3) induces transcription of TRIM63 [ExTRI, NTNU.Curated; PMID 24438338, 24920680]
- ESR2 (Estrogen receptor beta) regulates transcription of TRIM63 [PAZAR; PMID 21235772]
- FOXO4 (Forkhead box protein O4) induces transcription of TRIM63 [SIGNOR; PMID 21798082]
- FOXO6 (Forkhead box protein O6) induces transcription of TRIM63 [SIGNOR; PMID 21798082]
- RELA (Transcription factor p65) induces transcription of TRIM63 [ExTRI, NTNU.Curated; PMID 24064732]
- Binding partners, no direction known: ACTA1 [HINT, Lit-BM-17, SPIKE; PMID 18157088, 21764995]; ATP5F1B [HINT, Lit-BM-17, SPIKE; PMID 18157088, 23695782]; CCAR1 [Lit-BM-17, SPIKE; PMID 18157088]; CKM [HINT, HPRD, Lit-BM-17; PMID 15967462, 18157088, 18222470]; EEF1G [Lit-BM-17, SPIKE; PMID 18157088]; EHHADH [HINT, HuRI; PMID 18157088]; GFM1 [Lit-BM-17, SPIKE; PMID 18157088]; GMEB1 [HINT, HPRD, Lit-BM-17, SPIKE; PMID 11927605, 18157088]; MRPL41 [Lit-BM-17, SPIKE; PMID 18157088]; MYBPC3 [BioGRID, HINT, Lit-BM-17, SPIKE; PMID 19850579, 18157088]; MYOT [HINT, Lit-BM-17; PMID 15967462, 18157088]; MYOZ1 [BioGRID, HINT, Lit-BM-17, SPIKE; PMID 20149877, 18157088]; NEB [HINT, Lit-BM-17, SPIKE; PMID 15967462, 18157088]; PDHB [HINT, HPRD, Lit-BM-17; PMID 15967462, 18468620]; PKM [HINT, HPRD, Lit-BM-17; PMID 15967462, 18468620]; SQSTM1 [HINT, Lit-BM-17, SPIKE; PMID 15802564, 18157088]; SUMO2 [HPRD, Lit-BM-17; PMID 11283016]; TCAP [HINT, Lit-BM-17, SPIKE; PMID 15967462, 18157088]; TNNI2 [HINT, Lit-BM-17, SPIKE; PMID 15967462, 18157088]; TNNI3 [HINT, Lit-BM-17, SPIKE; PMID 17426036, 18157088]; TNNT1 [HINT, Lit-BM-17, SPIKE; PMID 15967462, 18157088]; TRIM54 [HINT, HPRD, Lit-BM-17; PMID 11243782, 23414517]; TRIM55 [HINT, HPRD, Lit-BM-17; PMID 11243782, 18157088, 23414517]; TRIM63 [BioGRID, HINT, HPRD, Lit-BM-17; PMID 21448668, 29868881, 31125568, 11243782, 15802564, 15967462, 16338389, 17426036, 18795805, 19240029, 21396940, 22721718, 23695783, 24671946, 25241935, 26862156, 23414517]; UBE2D1 [HINT, SPIKE; PMID 17426036, 19240029, 21396940, 19549727]; UBE2D2 [HINT, SPIKE; PMID 21764995, 23695783, 19549727]; UBE2D3 [HINT, SPIKE; PMID 23695782, 23695783, 25241935, 31628103, 19549727]; UBE2I [HPRD, SPIKE; PMID 11927605, 16713569]; UQCRC1 [HINT, Lit-BM-17, SPIKE; PMID 15967462, 18157088]

Intercellular roles and location: intracellular
NetPath pathways: TNF-related weak inducer of apoptosis (TWEAK)